yybP-ykoY regulon
Mycobacterium smegmatis str. MC2 155, RegPrecise 3

Regulator family: RF00080
Regulog: yybP-ykoY - Mycobacteriaceae
Regulator type: RNA regulatory element
Size: 2 genes in 2 operons
Method: comparative genomics reconstruction; positions are relative to the first gene's start codon

Regulated operons:
- COG2119. Element: TGGCCGTTGCGAAGG... at -196 (score 48.4). Genes: COG2119 (MSMEG_5329): Possible transmambrane protein.
- ykoY. Element: ACTTGTCCGCGGAGG... at -140 (score 48.6). Genes: ykoY (MSMEG_6136): Membrane protein TerC, possibly involved in tellurium resistance.
